L-lysine degradation V

Organisms with evidence: Pseudomonas fluorescens, Pseudomonas putida, Pseudomonas putida KT2440
Source: MetaCyc
The source copy stores no step order; order and directions below are inferred from shared metabolites.

Steps:
1. L-lysine <=> D-lysine (EC 5.1.1.10, 5.1.1.5; LYSINE-RACEMASE-RXN)
   enzyme: lysine racemase [Pseudomonas putida], encoded by alr (PP_3722); cofactors: pyridoxal 5'-phosphate; located in periplasm (sensu Gram-negative Bacteria)
2. D-lysine + H2O + oxygen => 6-amino-2-oxohexanoate + ammonium + hydrogen peroxide (EC 1.4.3.3; RXN-8163)
   enzyme: D-lysine oxidase [Pseudomonas putida], encoded by amaD (Q88GX1); located in inner membrane (sensu Gram-negative Bacteria)
3. 6-amino-2-oxohexanoate <=> H+ + 1-piperideine-2-carboxylate + H2O (RXN-8172; spontaneous)
4. 1-piperideine-2-carboxylate + NAD(P)H + 2 H+ => L-pipecolate + NAD(P)+ (EC 1.5.1.1; RXN-8166)
   enzyme: 1-piperideine-2-carboxylate reductase, gene not recorded; activated by L-pipecolate
   enzyme: ketimine reductase [Homo sapiens], encoded by CRYM (Q14894)
   enzyme: delta1-piperideine-2-carboxylate reductase [Arabidopsis thaliana], encoded by SARD4
   enzyme: delta1-piperideine-2-carboxylate reductase [Pseudomonas putida], encoded by dpkA (Q88GX6); located in inner membrane (sensu Gram-negative Bacteria)
5. L-pipecolate + oxygen => H+ + 1-piperideine 6-carboxylate + hydrogen peroxide (EC 1.5.3.7; L-PIPECOLATE-OXIDASE-RXN)
   enzyme: L-pipecolate oxidase [Homo sapiens], encoded by PIPOX (Q8N6Z6); located in peroxisome
   enzyme: pipecolate oxidase [Pseudomonas putida], encoded by amaA (Q88CC4); cofactors: FAD; located in membrane
6. 1-piperideine 6-carboxylate + NAD+ + 2 H2O => L-2-aminoadipate + NADH + H+ (EC 1.2.1; RXN-8162)
   enzyme: L-α-aminoadipate δ-semialdehyde:NAD oxidoreductase [Pseudomonas putida], encoded by amaB (Q88CC3); inhibited by sulfite, ATP, hydroxylamine, potassium cyanide; located in cytosol
   enzyme: Δ1-piperideine-6-carboxylate dehydrogenase [Streptomyces clavuligerus], encoded by pcd (O54199); inhibited by NADH
   enzyme: Δ1-piperideine-6-carboxylate dehydrogenase, gene not recorded
   enzyme: delta1-piperideine-6-carboxylate dehydrogenase [Flavobacterium lutescens], encoded by pcd
7. L-2-aminoadipate + 2-oxoglutarate <=> 2-oxoadipate + L-glutamate (EC 2.6.1.39; 2-AMINOADIPATE-AMINOTRANSFERASE-RXN)
   enzyme: α-aminoadipate aminotransferase [Rattus norvegicus], encoded by Aadat (Q64602); cofactors: pyridoxal 5'-phosphate
   enzyme: 2-aminoadipatee:2-oxoglutarate aminotransferase [Saccharomyces cerevisiae], encoded by ARO8 (YGL202W); cofactors: pyridoxal 5'-phosphate
   enzyme: 2-aminoadipate-2-oxoglutarate aminotransferase [Homo sapiens], encoded by AADAT (Q8N5Z0); cofactors: pyridoxal 5'-phosphate
   enzyme: L-2-aminoadipate aminotransferase [Thermus thermophilus], encoded by lysN (Q5SL82)
   enzyme: 2-aminoadipatee:2-oxoglutarate aminotransferase [Pseudomonas putida], encoded by Q88FI7 (PP_4108); located in cytosol
8. 2-oxoadipate + oxygen => (R)-2-hydroxyglutarate + CO2 (EC 1.13.11.93; RXN-21282)
   enzyme: 2-oxoadipate dioxygenase/decarboxylase [Pseudomonas putida], encoded by ydcJ (PP_5260); located in cytosol
9. (R)-2-hydroxyglutarate + an oxidized unknown electron carrier => 2-oxoglutarate + a reduced unknown electron carrier (EC 1.1.99.39; RXN-14932)
   enzyme: D-2-hydroxyglutarate dehydrogenase [Homo sapiens], encoded by D2HGDH (Q8N465)
   enzyme: (R)-2-hydroxyglutarate dehydrogenase [Pseudomonas putida], encoded by ydiJ (PP_4493); located in cytosol

Genes (17): alr, amaD, CRYM, SARD4, dpkA, PIPOX, amaA, amaB, pcd, Aadat, ARO8, AADAT, lysN, Q88FI7, ydcJ, D2HGDH, ydiJ

Identifier: PWY-5283
Synonyms: L-lysine degradation V,2-aminoadipate pathway
Pathway class: L-lysine Degradation
Part of: superpathway of L-lysine degradation
Expected taxonomic range: Bacteria
Key reactions: pipecolate oxidase
References: PMID 1909881, 4285660, 8234494, 5128165, 4359655, 1259753, 914858, 11679348, 10772957, 5554291, 15561717, 14257627, 5033403, 15150230, 16237033, 17259313, 19932104

Summary:
Fluorescent pseudomonads such as Pseudomonas putida and Pseudomonas fluorescens can catabolize lysine and other amino acids as a sole carbon and nitrogen source, giving them the ability to grow in the rhizosphere of plants where amino acids are part of the root exudates. These soil bacteria are believed to promote the growth and health of crop plants (in [PMID 16237033, 15150230, 11679348]).

Pseudomonas putida can catabolize L-lysine via the 5-aminopentanoate (δ-aminovalerate) (AMV) pathway to glutarate (see MetaCyc pathway lysine degradation IV). However, some strains also catabolize D-lysine via a separate, pipecolate pathway shown here. This pathway involves a lysine racemase that converts L-lysine to D-lysine, which is then converted to cyclic, six-carbon intermediates ([PMID 5128165] and in [PMID 15561717, 16237033, 914858]). This pathway is also known as the α-aminoadipate (L-2-aminoadipate) (AMA) pathway, and some of the enzymes, as well as a transporter, may be encoded on the OCT plasmid ([PMID 8234494] and in [PMID 16237033]).

Two enzymes have been identified as involved in the conversion of D-lysine to Δ1-piperideine-2-carboxylate in Pseudomonas putida KT2440. One is a D-lysine aminotransferase encoded by amaC (PP3590), and the other is a D-lysine dehydrogenase (or D-lysine oxidase) encoded by amaD (PP3596). Both mutant and biochemical studies suggested that AmaD plays a major role, while AmaC has a minor, as yet undefined role [PMID 17259313]. Earlier evidence for this conversion derived from induction studies [PMID 4359655], radiolabeling experiments [PMID 5554291], and trapping of Δ1-piperideine-2-carboxylate as an o-aminobenzaldehyde adduct [PMID 8234494].

The cyclic intermediate substrates Δ1-piperideine-2-carboxylate and Δ1-piperidine-6-carboxylate ((S)-2,3,4,5-tetrahydropiperidine-2-carboxylate) are isomers, their nitrogen atoms deriving from the epsilon and alpha nitrogens of lysine, respectively [PMID 1909881]. They also exist in equilibrium with their open chain forms, 2-keto-6-aminocaproate and (S)-2-amino-6-oxohexanoate (α-aminoadipate δ-semialdehyde), respectively [PMID 1909881, 4285660, 10772957].

α-Ketoadipate (2-oxoadipate) may be converted to glutarate by an uncharacterized ketoadipate decarboxylase [PMID 16237033, 17259313]. Although the conversion of glutarate to glutaryl-CoA is also uncharacterized, glutaryl-CoA may be degraded as shown by the pathway link [PMID 14257627], or via 2-hydroxyglutarate (α-hydroxyglutarate) and 2-oxoglutarate (α-ketoglutarate) as suggested in [PMID 8234494] and [PMID 5033403].

L-lysine catabolism in Pseudomonas varies as to species and strain. Pseudomonas aeruginosa does not use the δ-aminovalerate (AMV) pathway. It was proposed to catabolizes L-lysine via decarboxylation to cadaverine (in [PMID 16237033]) (see MetaCyc pathway lysine degradation I).

Fungi and mammals have also been shown to degrade D-lysine or L-lysine to L-pipecolate. In Rhizoctonia leguminicola, L-pipecolate formed from L-lysine is a biosynthetic precursor of indolizidine alkaloids. In mammals, the predominant pathway for L-lysine degradation is via L-saccharopine (see MetaCyc pathway lysine degradation II (mammalian)). However, the pipecolate pathway via D-lysine or L-lysine is predominant in mammalian brain ([PMID 1259753] in [PMID 10772957] and reviewed in [PMID 1909881]). More recently though, the existence of this pathway has been questioned in studies using L-[α-15N]lysine or L-[ε-15N]lysine in human fibroblasts [PMID 19932104].
